Organism: Homo sapiens
Source: HTRIdb
Content: experimentally verified transcription factor binding to human genes, grouped by technique and paper

Chromatin Immunoprecipitation, PMID 14561740 (1):
- PRKCB (protein kinase C beta)

Chromatin Immunoprecipitation, PMID 16237704 (1):
KLK3

Transcription factor: RUNX1 (RUNX family transcription factor 1)
